Epigallocatechin-3-gallate treatment to promote neuroprotection and functional recovery after nervous system injury.
Epigallocatechin-3-gallate treatment to promote neuroprotection and functional recovery after nervous system injury. Pere Boadas-Vaello, et al. Neural Regen Res. 2015 Sep;10(9):1390-1392. PMC4625495, F1

Effect of epigallocatechin-3-gallate (EGCG) after spinal cord injury (SCI).Spinal cord contusion by means of weight drop technique (A) causes an insult that produces disruption of ascending and descending spinal cord pathways, demyelination of these spinal pathways, and a core of injured tissue surrounded by a glial scare that includes reactive astrocytes and microglial cells and several inhibitory proteoglycans. This core is formed by infiltrated neutrophils that secreted several reactive oxygen species and pro-inflammatory mediators. In addition, reactive glial cells also secrete these pro-inflammatory factors (B). Some of these factors that appeared in injured spinal cord are able to stimulate RhoA-ROCK intracellular pathway, which in turn, activates downstream effectors implicated in axonal regeneration, synthesis and secretion of inflammatory cytokines and modulation of cell traffic vesicles and neurotransmission receptors (C). EGCG treatment is able to reduce the expression of RhoA in the injured spinal cord, but also modulates other intracellular pathways including NFkappaB, ERK1/2, JNK, Akt/PKB and JAK/STAT (D). All these cell signallings are implicated in the promotion of neuroprotection and functional recovery of injured nervous system (for details see text). NFkappaB: Transcription factor nuclear factor-κB; ERK1/2: extracellular signal-related kinases 1 and 2; JNKs: JUN amino-terminal kinases; Akt/PKB: serine/threonine kinase Akt/protein kinase B; JAK/STAT: Janus kinase/signal transducer and activator of transcription.

Text mining of the figure suggests these Homo sapiens genes: MAG, IL6, RHOA
Text mining of the figure suggests these Mus musculus genes: Mag, Il6, Rhoa, oh
